Decrease, ATP production leads to Decrease, Reproduction
Key event relationship 2547, AOP-Wiki
Upstream event: Decrease, ATP production
Downstream event: Decrease, Reproduction

Part of:
- Deposition of ionizing energy leading to population decline via inhibition of photosynthesis (AOP 386)